MNXR159547: reaction in the MetaNetX namespace

Reaction: N6-Hydroxy-L-lysine + N6-Hydroxy-L-lysine coupled to malonyl group + NADH + L-threonine + acetoacetate + salicylate = a mycobactin + NAD(+) + 6 H2O
Not balanced or not checked.
Compounds:
- N6-Hydroxy-L-lysine (MNXM1093410; biggM:n6hlys)
- N6-Hydroxy-L-lysine coupled to malonyl group (MNXM1093411; biggM:n6hlysmal)
- NADH (MNXM10; chebi:57945), C21H27N7O14P2, charge -2, SMILES NC(=O)C1=CN([C@@H]2O[C@H](COP(=O)([O-])OP(=O)([O-])OC[C@H]3O[C@@H](N4C=NC5=C4N=CN=C5N)[C@H](O)[C@@H]3O)[C@@H](O)[C@H]2O)C=CC1
- L-threonine (MNXM142; chebi:57926), C4H9NO3, charge 0, SMILES C[C@@H](O)[C@H]([NH3+])C(=O)[O-]
- acetoacetate (MNXM729595; chebi:13705), C4H5O3, charge -1, SMILES CC(=O)CC(=O)[O-]
- salicylate (MNXM730078; chebi:30762), C7H5O3, charge -1, SMILES O=C([O-])C1=C(O)C=CC=C1
- a mycobactin (MNXM62700; metacycM:CPD-18345), C38H56N5O10*, charge 0, SMILES [*]CCCCCCCCCC/C=C/C(=O)N(O)CCCCC(NC(=O)C1COC(C2=CC=CC=C2O)=N1)C(=O)OCCC(=O)NC1CCCCN(O)C1=O
- NAD(+) (MNXM8; chebi:57540), C21H26N7O14P2, charge -1, SMILES NC(=O)C1=CC=C[N+]([C@@H]2O[C@H](COP(=O)([O-])OP(=O)([O-])OC[C@H]3O[C@@H](N4C=NC5=C4N=CN=C5N)[C@H](O)[C@@H]3O)[C@@H](O)[C@H]2O)=C1
- H2O (WATER; mnx:WATER), H2O, charge 0, SMILES [H]O[H]

The same reaction in each source database:
- BiGG MBTA1: 6 H2O H2O + Nicotinamide adenine dinucleotide + Mycobactin T = Acetoacetate + H+ + Nicotinamide adenine dinucleotide - reduced + L-Threonine + Salicylate + N6-Hydroxy-L-lysine coupled to malonyl group + N6-Hydroxy-L-lysine
